Relations of Homo sapiens WWTR1 in Comparative Toxicogenomics Database, through Pathway Commons
Pathway Commons computed the links between genes from records about chemicals. Many just mean that two genes share a chemical or a treatment in the cited papers.

WWTR1 controls expression of BMF [PMID 31536130]; EPCAM [PMID 33539684]; POU5F1 [PMID 33539684]; PROM1 [PMID 33539684].
WWTR1 has its expression controlled by NOG [PMID 27188386]; PPARA [PMID 19710929].
WWTR1 is affected by (20S)-ginsenoside Rg3 [PMID 31916386]; 17beta-estradiol [PMID 20823114]; 17beta-hydroxy-5alpha-androstan-3-one [PMID 29581250]; 4-phenylbutyric acid [PMID 14583596]; 5-azacytidine [PMID 20823114]; Arsenic [PMID 25304211]; Arsenic Trioxide [PMID 22521957]; Copper [PMID 20971185]; Delta(9)-tetrahydrocannabinol [PMID 29691375]; FR900359 [PMID 37730182]; L-ascorbic acid [PMID 17639512]; Licochalcone A [PMID 34845814]; N(alpha)-methyl-L-tryptophan [PMID 31054353]; N-benzyloxycarbonyl-L-leucyl-L-leucyl-L-leucinal [PMID 33251692, 33539684]; Nor-9-carboxy-delta9-THC [PMID 30521419]; S-(1,2-dichlorovinyl)-L-cysteine [PMID 35811015]; aflatoxin B1 [PMID 27153756]; all-trans-retinoic acid [PMID 21934132]; aristolochic acid A [PMID 33212167]; belinostat [PMID 23671600]; benzo[a]pyrene [PMID 21632981, 26238291, 27901495]; bis(2-ethylhexyl) phthalate [PMID 31163220]; bucladesine [PMID 20823114]; caffeine [PMID 35688186]; cannabidiol [PMID 31801206].
WWTR1 is affected by carbamazepine [PMID 25979313]; cobalt dichloride [PMID 19320972]; curcumin [PMID 33539684]; cyclosporin A [PMID 25562108, 27989131]; deoxynivalenol [PMID 33890134]; dicrotophos [PMID 28302478]; diethylstilbestrol [PMID 36621641]; dorsomorphin [PMID 27188386]; enzalutamide [PMID 29581250]; ethyl methanesulfonate [PMID 23649840]; fonofos [PMID 22847954]; formaldehyde [PMID 23649840]; glycidyl methacrylate [PMID 36641056]; ivermectin [PMID 32959892]; ketoconazole [PMID 36621641]; lipopolysaccharide [PMID 35811015]; medroxyprogesterone acetate [PMID 20823114]; mercury dibromide [PMID 27188386]; methyl methanesulfonate [PMID 23649840]; methylmercury chloride [PMID 23179753, 28001369]; methylparaben [PMID 31745603]; p-chloromercuribenzoic acid [PMID 26272509, 27188386]; paracetamol [PMID 21420995, 22230336, 26690555, 33387578]; parathion [PMID 22847954]; phenobarbital [PMID 19159669].
WWTR1 is affected by phenylmercury acetate [PMID 26272509, 27188386]; pirinixic acid [PMID 19710929]; pyrvinium [PMID 23671600]; quercetin [PMID 17639512, 21632981]; silicon dioxide [PMID 25351596]; sunitinib [PMID 31533062]; temozolomide [PMID 31758290]; terbufos [PMID 22847954]; trichostatin A [PMID 24935251, 26272509, 27188386]; valproic acid [PMID 23179753, 25979313, 26272509, 27188386, 28001369]; vemurafenib [PMID 26668268]; vorinostat [PMID 26272509, 27188386].